Curated chemical-gene interactions, Comparative Toxicogenomics Database
Organism: Homo sapiens

Interactions in context:
- CYP2U1 protein results in increased oxidation of the compound (PMID 24563460)

Compound: arachidonoylserotonin (MeSH C114007)
